undecaprenol kinase
EC 2.7.1.66
Class: Transferases > Transferring phosphorus-containing groups > Phosphotransferases with an alcohol group as acceptor
Systematic name: ATP:undecaprenol phosphotransferase
Also called: isoprenoid alcohol kinase; isoprenoid alcohol phosphokinase; C55-isoprenoid alcohol phosphokinase; isoprenoid alcohol kinase (phosphorylating); C55-isoprenoid alcohol kinase; C55-isoprenyl alcohol phosphokinase; polyisoprenol kinase

Reaction:
  ATP + undecaprenol = ADP + undecaprenyl phosphate

Reactions in KEGG:
  ATP + di-trans,poly-cis-Undecaprenol <=> ADP + di-trans,poly-cis-Undecaprenyl phosphate (R05626)

Substrates:
  ATP; undecaprenol

Products:
  ADP; undecaprenyl phosphate

Pathways:
  Peptidoglycan biosynthesis (map00550)

Orthologs:
  undecaprenol kinase (dgkA, K00887)

History:
  EC 2.7.1.66 created 1972

References:
  Higashi Y et al. Biosynthesis of the peptidoglycan of bacterial cell walls. XIX. Isoprenoid alcohol phosphokinase. J Biol Chem 245:3683-90 (1970) PMID:4248528
